Curated chemical-gene interactions, Comparative Toxicogenomics Database
Organism: Rattus norvegicus

The compound results in decreased expression of mRNA:
- Egr1, Fos, Jun (PMID 21695898)

The compound results in decreased phosphorylation of protein:
- Camk4, Creb1 (PMID 21695898)

Interactions in context:
- the compound inhibits the reaction [SCH 23390 binds to DRD1 protein] (PMID 9109525)
- the compound inhibits the reaction [3-N-methylspiperone binds to DRD2 protein] (PMID 9109525)

Effects on cell and tissue processes:
- the compound affects the reaction [p-Methoxy-N-methylphenethylamine results in increased histamine secretion mediated by immunoglobulin], in Peritoneum, Mast Cells, Cells, Cultured (PMID 6203594)
- the compound inhibits the reaction [Digoxin promotes the reaction [p-Methoxy-N-methylphenethylamine results in increased histamine secretion mediated by immunoglobulin]], in Peritoneum, Mast Cells, Cells, Cultured (PMID 7682972)
- the compound inhibits the reaction [[Ouabain co-treated with Calcium deficiency] promotes the reaction [p-Methoxy-N-methylphenethylamine results in increased histamine secretion mediated by immunoglobulin]], in Peritoneum, Mast Cells, Cells, Cultured (PMID 6203594)
- the compound inhibits the reaction [Ouabain promotes the reaction [p-Methoxy-N-methylphenethylamine results in increased histamine secretion mediated by immunoglobulin]], in Peritoneum, Mast Cells, Cells, Cultured (PMID 7682972)
- the compound inhibits the reaction [p-Methoxy-N-methylphenethylamine results in increased histamine secretion mediated by immunoglobulin], in Peritoneum, Mast Cells, Cells, Cultured (PMID 6203594)
- the compound inhibits the reaction [AGT protein modified form results in increased inorganic cation import across plasma membrane], in Kidney, Podocytes, Cells, Cultured (PMID 24037962)
- the compound inhibits the reaction [Methoxamine results in increased vasoconstriction], in Blood Vessels (PMID 6193354)

Compound: Lanthanum (MeSH D007811)
